Chiari malformation
KEGG disease H01561
Also called: Arnold-Chiari syndrome
Category: Congenital malformation

Chiari malformations, also known as Arnold-Chiari syndrome, is a group of syndromes consisting of different kinds of pathologic conditions of the posterior fossa development. They are congenital in most cases, caused by structural defects in the brain spinal cord which may involve genetic mutations or lack of proper vitamins or nutrients in the maternal diet. Less frequently, Chiari malformations are acquired after birth. Causes of acquired Chiari malformations involve injuries, exposure to harmful substances, infections. More rarely, chronic subdural hematoma can be the cause of progressive caudal descent of the cerebellar tonsils. Chiari malformations were classified by Hans Chiari in 1891, into four groups. Chiari malformation type I (CM I), the most frequent of Chiari malformations, is characterized by the inferior displacement of cerebellar tonsillas through the foramen magnum. This leads to different symptoms and clinical features, such as headaches, syringomyelia, and hydrocephalus. CM II is characterized by displacement of the parts of the inferior vermis, pons, and medulla oblongata together with elongation of the fourth ventricle. Most cases are associated with myelomeningocele. CM III is characterized by an occipital or cervical encephalocele along with the intracranial abnormalities seen with CM II malformation and a wide foramen magnum. It causes severe neurological defects. CM IV is characterized by marked cerebellar hypoplasia or aplasia.

[Classification]
  Human diseases in ICD-11 classification > 20 Developmental anomalies > Structural developmental anomalies primarily affecting one body system > Structural developmental anomalies of the nervous system > LA03  Arnold-Chiari malformation type II
  Human diseases in ICD-11 classification > 20 Developmental anomalies > Structural developmental anomalies primarily affecting one body system > Structural developmental anomalies of the nervous system > LA07  Structural developmental anomalies of the neurenteric canal, spinal cord or vertebral column

[Cross-references]
  ICD-11: LA03 LA07.4
  MeSH: D001139
  OMIM: 118420 207950

[References]
  Grazzi L and Andrasik F. Headaches and Arnold-Chiari syndrome: when to suspect and how to investigate. Curr Pain Headache Rep 16:350-3 (2012) doi:10.1007/s11916-012-0270-2
  Vannemreddy P et al. Congenital Chiari malformations. Neurol India 58:6-14 (2010) doi:10.4103/0028-3886.60387
  Ganesh D et al. Arnold Chiari malformation with spina bifida: a lost opportunity of folic Acid supplementation. J Clin Diagn Res 8:OD01-3 (2014) doi:10.7860/JCDR/2014/11242.5335
  Welsch M et al. Association of Chiari malformation and vitamin B12 deficit in a family. Childs Nerv Syst 29:1193-8 (2013) doi:10.1007/s00381-013-2056-1
